Kinase or kinase group: p38 group
Species: Homo sapiens
Database: Phospho.ELM

Substrates and sites (2):
- DDIT3 (DNA damage inducible transcript 3): S79 EPAEVTSTSQSPHSPDSSQSS; S82 EVTSTSQSPHSPDSSQSSLAQ; PMID 8650547
- PPARGC1A (PPARG coactivator 1 alpha): T263 AKPTTLSLPLTPESPNDPKGS; S266 TTLSLPLTPESPNDPKGSPFE; T299 SGTAGLTPPTTPPHKANQDNP; PMID 11741533
